# ITK protein (gene ITK, UniProt A7Z039, BMDBP00172)

Organism: Bos taurus
Type: enzyme
General function: Involved in ATP binding

## Associated metabolites
ADP; Phosphate